Iron floc treatment on sediment nitrogen cycling functions
Iron-Containing Flocs Derived from Environmental Emergency Response Influenced Nitrogen Cycling Driven by Microorganisms in River Sediments. Zeqiang Huang, et al. Microorganisms. 2026 May;14(5). PMC13209269, F4

Effects of iron floc treatment on sediment nitrogen cycling functions. (a) Schematic diagram of nitrogen cycling pathway changes. (b) Heatmap of relative abundance of nitrogen cycling-related functional genes (Z-score). Significance was assessed using t-tests (* p < 0.05, ** p < 0.01)
